# p53 homotetramer complex (Cellular tumor antigen p53, TP53, UniProt P04637)

Organism: Homo sapiens

## Function
Acts as a tumor suppressor in many tumor types; induces growth arrest or apoptosis depending on the physiological circumstances and cell type. Involved in cell cycle regulation as a trans-activator that acts to negatively regulate cell division by controlling a set of genes required for this process. One of the activated genes is an inhibitor of cyclin-dependent kinases. Apoptosis induction seems to be mediated either by stimulation of BAX and FAS antigen expression, or by repression of Bcl-2 expression. In cooperation with mitochondrial PPIF is involved in activating oxidative stress-induced necrosis; the function is largely independent of transcription. Induces the transcription of long intergenic non-coding RNA p21 (lincRNA-p21) and lincRNA-Mkln1. LincRNA-p21 participates in TP53-dependent transcriptional repression leading to apoptosis and seem to have to effect on cell-cycle regulation. Implicated in Notch signaling cross-over. Prevents CDK7 kinase activity when associated to CAK complex in response to DNA damage, thus stopping cell cycle progression. Isoform 2 enhances the transactivation activity of isoform 1 from some but not all TP53-inducible promoters. Isoform 4 suppresses transactivation activity and impairs growth suppression mediated by isoform 1. Isoform 7 inhibits isoform 1-mediated apoptosis. Regulates the circadian clock by repressing CLOCK-ARNTL/BMAL1-mediated transcriptional activation of PER2 (PubMed:24051492).